Mechanism of the Redox-Dependent Brf2 Blockade during Oxidative Stress and Carcinogenesis, Related to , , , , , , and During normal growth conditions (A) Brf2- and Nrf2-dependent transcripts are synthesized at basal levels
Redox Signaling by the RNA Polymerase III TFIIB-Related Factor Brf2. Jerome Gouge, et al. Cell. 2015 Dec 3;163(6):1375-1387. PMC4671959, Figure S7

Mechanism of the Redox-Dependent Brf2 Blockade during Oxidative Stress and Carcinogenesis, Related to , , , , , , and During normal growth conditions (A) Brf2- and Nrf2-dependent transcripts are synthesized at basal levels. Upon moderate oxidative stress (B), Nrf2 is activated and Nrf2-dependent transcripts upregulated. Concomitantly, Brf2-dependent transcription, including SeCys tRNAs, is rapidly downregulated via redox-dependent modifications of Brf2. The pre-existing pool of SeCys tRNA is sufficient to sustain synthesis of selenoproteins. Upon prolonged oxidative stress (C), SeCys tRNA levels become limiting while, simultaneously, selenoprotein’s mRNAs continue to be highly upregulated by Nrf2. In this scenario, compromised synthesis of selenoproteins drives the cells into apoptosis. In cancer cells (D), the Nrf2 pathway is constitutively activated and contributes to the observed resistance of cancerous cells to higher than normal concentrations of reactive oxygen species. Under these circumstances, Brf2 overexpression is required to overcome the innate redoxdependent blockade, ensuring elevated synthesis of SeCys tRNAs and, ultimately, enabling cancer cells to evade apoptosis under prolonged oxidative stress.

Automatic matches of the figure's words to Homo sapiens gene names (unchecked): BRF2, TBP, MT-TA, NIT2
